Organism: Homo sapiens
Source: CORUM
Cell line: HEK293 cell line
Purification: far western blotting; mass spectrometry studies of complexes; blue native page
Reference: PMID 23260140

Subunits (14):
- COX6C (cytochrome c oxidase subunit 6C): Cytochrome c oxidase subunit 6C
- COX16 (cytochrome c oxidase assembly factor COX16): Cytochrome c oxidase assembly protein COX16 homolog, mitochondrial
- COX4I1 (cytochrome c oxidase subunit 4I1): Cytochrome c oxidase subunit 4 isoform 1, mitochondrial
- MT-CO1 (mitochondrially encoded cytochrome c oxidase I): Cytochrome c oxidase subunit 1
- SURF1 (SURF1 cytochrome c oxidase assembly factor): Surfeit locus protein 1
- CMC1 (C-X9-C motif containing 1): COX assembly mitochondrial protein homolog
- COA3 (cytochrome c oxidase assembly factor 3): Cytochrome c oxidase assembly factor 3 homolog, mitochondrial
- COX15 (cytochrome c oxidase assembly factor COX15): Heme A synthase COX15
- MT-CO2 (mitochondrially encoded cytochrome c oxidase II): Cytochrome c oxidase subunit 2
- TIMM21 (translocase of inner mitochondrial membrane 21): Mitochondrial import inner membrane translocase subunit Tim21
- MT-CO3 (mitochondrially encoded cytochrome c oxidase III): Cytochrome c oxidase subunit 3
- COX5A (cytochrome c oxidase subunit 5A): Cytochrome c oxidase subunit 5A, mitochondrial
- COA1 (cytochrome c oxidase assembly factor 1): Cytochrome c oxidase assembly factor 1 homolog
- COX14 (cytochrome c oxidase assembly factor COX14): Cytochrome c oxidase assembly protein COX14

Complex: MITRAC complex, mitochondrial
Among the specific MITRAC12 interaction partners were central structural complex IV subunits such as COX1, COX3, COX4, COX5A, and COX6C and the assembly factors SURF1, COX15, COX16, as well as c12orf62. c7orf44, a protein product of which has sequence similarity to yeast Coa1 and that was term MITRAC15, as well as CMC1, a protein that is suggested to play a role in copper trafficking in yeast, were also identified. Western blot analyses confirmed interactions with TIM21 and MITRAC15. MITRAC12 is a cytochrome c oxidase assembly factor affecting COX1 translation. The finding that TIM21 also interacts with complex I intermediates points to a more general role of TIM21 in respiratory-chain assembly.
Synonyms: MITRAC assembly
Functions: mitochondrion; respiratory electron transport chain; mitochondrial translation; mitochondrial respiratory chain complex assembly; mitochondrial cytochrome c oxidase assembly; mitochondrial protein-containing complex
Disease: Mutations in SURF1 are the most frequent cause of Leigh Syndrome with cytochrome c oxidase deficiency. Mutations in C12orf62, a factor that couples COX I synthesis with cytochrome c oxidase assembly, cause fatal neonatal lactic acidosis.
